A human disease entry

Pathogens:
- Salmonella enterica subsp. enterica serovar Typhi

Networks:
- Salmonella (nt06181)

Drugs:
- Chloramphenicol sodium succinate
- Ciprofloxacin hydrochloride
- Typhoid vaccine
- Purified Vi polysaccharide typhoid vaccine

Name of this disease: Typhoid fever
KEGG disease H00111
Category: Bacterial infectious disease

Typhoid fever, or typhoid, caused by Salmonella enterica serovar Typhi is a systemic febrile disease and endemic disease in many areas of the world, mainly in developing countries. Typhoid is transmitted through ingestion of contaminated water or food and characterized by a variable incubation period ranging from three days to one month.

Disease pathway maps:
- Salmonella infection (hsa05132)

Classification:
- Human diseases in ICD-11 classification > 01 Certain infectious or parasitic diseases > Gastroenteritis or colitis of infectious origin > Bacterial intestinal infections > 1A07  Typhoid fever
- Genome-based classification of infectious diseases > Bacterial infections > Infections caused by enterobacteria
- Infectious diseases by law in Japan [br08406.html]
- Specified pathogens by law in Japan [br08416.html]

Cross-references:
- ICD-11: 1A07
- MeSH: D014435
- MedlinePlus: 001332

References:
- Bhunia R et al. A typhoid fever outbreak in a slum of South Dumdum municipality, West Bengal, India, 2007: evidence for foodborne and waterborne transmission. BMC Public Health 9:115 (2009) doi:10.1186/1471-2458-9-115
- Crump JA and Mintz ED. Global trends in typhoid and paratyphoid Fever. Clin Infect Dis 50:241-6 (2010) doi:10.1086/649541
- Kaur J and Jain SK. Role of antigens and virulence factors of Salmonella enterica serovar Typhi in its pathogenesis. Microbiol Res 167:199-210 (2012) doi:10.1016/j.micres.2011.08.001
